A glycan

Properties:
* Mass: 675.6
* Composition: (Gal)1 (GlcNAc)1 (LFuc)2

Classification:
* CD molecules > Carbohydrates
* Blood groups and carbohydrate antigens [br08110.html] > Lewis blood group
* Glycan epitopes [br08111.html]
* Cancer-associated carbohydrates [br08441.html] > Lewis / Cad antigen

The glycan described above: Lewis y antigen
KEGG glycan G00256
Also called: CD174; (Gal)1 (GlcNAc)1 (LFuc)2

References:
* Ramsland PA et al. Structural convergence of antibody binding of carbohydrate determinants in Lewis Y tumor antigens. J Mol Biol 340:809-18 (2004) PMID:15223322
